Candidate Homo sapiens genes, from OCR of the figure and alias matching: IFNA4, IFNA6, IFNA7, IFNA1, IFNA2, IFNA5, DICER1, DROSHA, IFNA17, SCPEP1, IFNA21, IFNA8, IFNB1, IFNK, IFNA10, FBXW7, IFNA16, IFNA14, IFNW1, IFNA13

Caption: RNA Silencing. The RNA silencing pathway in plants and animals. In general, small RNA duplexes are generated from long viral dsRNA (in the case of siRNAs) or from single stranded RNA with stem loop structures (in the case of miRNAs). In vertebrates, miRNAs are generated in two steps. A stem-loop structure in the primary transcript (pri-miRNA) is cleaved by an RNase, Drosha, into pre-miRNA, which is then trimmed by Dicer into a mature miRNA duplex. The vertebrate Dicer generates small RNA duplexes only from single stranded RNA precursors with specific types of RNA secondary structure (stem-loops) and lacks the ability to process long dsRNA substrates. Long dsRNA molecules are potent triggers of the IFN response in vertebrates. Plants and invertebrates have multiple Dicer proteins, some of which can process long dsRNA substrates into siRNA. In many plants and invertebrates, the RNAi response is also amplified by the generation of secondary siRNAs by RDRPs from the RNAi degradation products and the spread of siRNA between cells (systemic RNAi). After the mature small RNA duplex is generated, the guide strand is loaded onto an Argonaute (AGO) family protein in the RNA-induced silencing complex (RISC). One of the strands of the RNA duplex, called a guide strand, is loaded onto a member of the AGO family protein in the RISC. The guide strand directs RISC to complementary targets in mRNA (indicated in red). Some AGO family proteins have slicer activity and can catalytically cleave the target mRNA. This also requires an extensive match of the guide strand with the target. AGO family members lacking slicer activity induce translational suppression of the target mRNA. In vertebrates, this does not require perfect complementarity of the guide strand with the target, and the ability of the 5′ end of the guide strand (seed region) to base-pair with the target mRNA is crucial in determining its specificity. Most organisms have both types of AGO family proteins.
Paper: Virus-specific host miRNAs: antiviral defenses or promoters of persistent infection?. Vinay S. Mahajan, et al. Trends Immunol. ;30(1):1-7. PMC2709239, Figure 1
Pathway figure: RNA Silencing
